Primer of the inflammatory cascade
Do Androgens Modulate the Pathophysiological Pathways of Inflammation? Appraising the Contemporary Evidence. Abdulmaged Traish, et al. J Clin Med. 2018 Dec;7(12):549. PMC6306858, F1

A primer of the inflammatory cascade. (a) Pathogens, tissue injury, and foreign particles induce inflammation. (b) Transmembrane TLRs and intracellular NLRs bind to PAMPs or DAMPs, respectively. (c) TLRs activate a MyD88-dependent signal transduction pathway that involves the phosphorylation of the inhibitory IκB protein by IKK. NF-κB is released from IκB, and it translocates to the nucleus where transcription is upregulated through binding to target inflammatory genes. NLRs signal the inflammasome, which activates caspase-1 to convert cytokines into active forms (IL-1β and IL-18), which then elicit inflammation after being released from the cell. (d) A variety of proinflammatory cytokines and chemokines are produced and released to promote effector functions of inflammation. (e) Blood-borne neutrophils and monocytes migrate to the site of disturbance by chemotaxis and selectively pass through endothelial cells to reach target sites (extravasation). This influx of cells is accompanied by protein-rich fluid, known as the exudate, and promotes edema (swelling). Mast cells and tissue-resident macrophages promote this migration by releasing histamine, leukotrienes, and prostaglandins, which have rapid effects upon the vasculature, including vasodilation and increased vascular permeability. Neutrophils release toxic compounds, including ROS, RNS, and various proteases, which are nonspecific and harm both the pathogen and host. Macrophages and dendritic cells participate in the phagocytosis of Ag. (f) These cells migrate to lymphoid tissue and prime naıve T-cells (Th0) to become polarized through the stimulation of the TCR by antigens bound to MHC class II receptors. Th0 cells differentiate into several different types of effectors and regulatory cells: Th1 cells (proinflammatory), Th2 cells (anti-inflammatory), Tregs (regulatory), and Th17 cells (proinflammatory). Depending upon the type of pathogen and other factors, the resulting Th population can be biased toward a proinflammatory, anti-inflammatory, or regulatory phenotype. Cytokines produced by polarized Th1 and Th2 are mutually inhibitory, whereas cytokines produced by Treg cells dampen both Th1 and Th2 responses. Th17 cells are highly proinflammatory and are regulated by the other Th subsets. Black-arrowed and dashed lines represent stimulatory and inhibitory actions, respectively. (g) Resolution of inflammation occurs when neutrophils promote the switch of leukotrienes produced by macrophages and other cells to lipoxins, which initiates the termination of inflammation. Fas ligand, resolvins, and protectins promote the apoptosis of neutrophils. Macrophages phagocytose apoptotic neutrophils and cellular debris. Abbreviations: Ag, antigen; DC, dendritic cell; DAMP, damage-associated molecular pattern; IκB, nuclear factor of kappa light polypeptide gene enhancer in B-cells inhibitor; IKK, inhibitor of kappa B kinase; IFN-γ, interferon-gamma; IL, interleukin; Mφ, macrophage; MHC, major histocompatibility complex; MyD88, myeloid differentiation primary response gene; NF-κB, nuclear factor kappa-light-chain-enhancer of activated B-cells; NLR, nucleotide binding domain and leucine-rich-repeat-containing receptors; PAMP, pathogen-associated molecular pattern; RNS, reactive nitrogen species; ROS, reactive oxygen species; TCR, T-cell receptor; TGF-β, transforming growth factor-beta; Th, T helper cell; TLR, Toll-like receptor; TNF-α, tumor necrosis factor-alpha; Treg, regulatory T-cell. (Noah T. Ashley, Zachary M. Weil, and Randy J. Nelson. Inflammation: Mechanisms, Costs, and Natural Variation Annu. Rev. Ecol. Evol. Syst. 2012. 43: 385–406; with permission from the publisher).

Automatic matches of the figure's words to Homo sapiens gene names (unchecked): MYD88, IK, TH, IL16, FAS, IL1B
